Relations of Homo sapiens EFCAB6 in Comparative Toxicogenomics Database, through Pathway Commons
Gene-to-gene relations here were derived automatically, often by joining two papers through a shared chemical. They need not mean that one gene acts on the other.

EFCAB6 has its expression controlled by NOG [PMID 27188386].
EFCAB6 is affected by Aflatoxin B2 alpha [PMID 30157460]; N-Nitrosopyrrolidine [PMID 32234424]; O-methyleugenol [PMID 32234424]; S-(1,2-dichlorovinyl)-L-cysteine [PMID 35811015]; aflatoxin B1 [PMID 30157460]; benzo[a]pyrene [PMID 27901495, 30157460, 32234424]; benzo[e]pyrene [PMID 30157460]; bisphenol A [PMID 31601247]; butanal [PMID 26079696]; cisplatin [PMID 27392435]; dorsomorphin [PMID 27188386]; iron dichloride [PMID 35984750]; methapyrilene [PMID 30157460]; p-chloromercuribenzoic acid [PMID 27188386]; pentanal [PMID 26079696]; silicon dioxide [PMID 25895662].